Integration of B cell responses through Toll-like receptors and antigen receptors
Integration of B cell responses through Toll-like receptors and antigen receptors. David J Rawlings, et al. Nat Rev Immunol. ;12(4):282-294. PMC3437941, Figure 1

(A) Innate-like B cells, that is B-1 and marginal zone B cells, are most crucial for T-independent immune responses. Upon TLR ligation these cells downregulate integrin receptor expression, resulting in redistribution of the cells from the peritoneal cavity to the blood, lymph node and spleen. (B) Subsequently, B-1 and marginal zone B cells start to proliferate and secrete immunoglobulins and cytokines. Up-regulation of B cell-activating factor (BAFF) receptor expression leads to prolonged survival of these cells. Increased expression of co-stimulatory molecules also enables activated innate-like B cells to act as antigen-presenting cells, thereby linking T-independent and T-dependent immune responses. Most of these functional responses have been demonstrated to occur in response to direct TLR engagement in vitro; however, in vivo, these events probably require synergistic B cell receptor (BCR) and TLR engagement. (C) Recent data demonstrate the direct involvement of MyD88 in transmembrane activator and CAML interactor (TACI)-dependent nuclear factor-κB (NF-κB) signals. This can result in activation-induced cytidine deaminase (AID; an enzyme that is required for somatic hypermutation and class-switch recombination (CSR) in the germinal centre) expression and extrafollicular CSR, independently of T cell help. This pathway might also be directly activated by TLR signals, as in vitro stimulation of B cells with TLR ligands induces AID expression. Moreover, because TLR stimulation leads to upregulation of BAFF receptors, signaling via this pathway and induction of extrafollicular CSR might be enhanced by dual TACI and TLR engagement.

Automatic matches of the figure's words to Homo sapiens gene names (unchecked): BCR, MYD88, IRAK4, IRAK1, TRAF6
